Histidine metabolism in Acetobacter fabarum
Subsystem of Ankrah2021 - Genome scale metabolic model of Drosophila gut microbe Acetobacter fabarum (BioModels MODEL2002040002), a genome-scale metabolic model of Acetobacter fabarum. It holds 1 reaction and 3 genes.

reaction | equation | compartment | EC | gene rule | PMID
Imidazole acetaldeyde dehydrogenase | H2O + Imidazole-4-acetaldehyde + Nicotinamide adenine dinucleotide => 2 H+ + Imidazole-4-acetate + Nicotinamide adenine dinucleotide - reduced | cytoplasm | 1.2.1.3 | HK20_02585 or HK20_04755 or HK20_06610 | -